A compound

[Properties]
* Formula: C25H43NO7
* Exact mass: 469.3040
* Mol weight: 469.61
* Sequence: 0 Mtk  1 Mtd  2 Man  3 Mte  4 Mtk  5 Mtn
* Type: PK
* Organism: Streptomyces venezuelae
* Gene: 0-2 pikA1 [UP:Q9ZGI5]; 3-4 pikA2 [UP:Q9ZGI4]; 5 pikA3 [UP:Q9ZGI3]

[Reactions]
* 10-Deoxymethymycin + 2 Reduced ferredoxin + Oxygen + 2 H+ <=> this compound + 2 Oxidized ferredoxin + H2O (R06462, EC 1.14.15.33)

[Pathways]
* Biosynthesis of 12-, 14- and 16-membered macrolides (map00522)
* Biosynthesis of secondary metabolites (map01110)

[Classification]
* Lipids > PK  Polyketides > PK04 Macrolides and lactone polyketides

Name of this compound: Neomethymycin
KEGG compound C11995

[Cross-references]
* CAS: 497-73-4
* PubChem: 14156
* ChEBI: 29656
* LIPIDMAPS: LMPK04000036
* J-GLOBAL: J9.389K
